Pathway: lipoprotein biosynthesis (diacylglyceryl transfer)
Organism: Pectobacterium atrosepticum (strain SCRI 1043 / ATCC BAA-672) (Erwinia carotovora subsp. atroseptica)

Class: Protein modification

Member: Phosphatidylglycerol--prolipoprotein diacylglyceryl transferase, gene lgt (ECA0987), UniProt Q6D8I7, EC 2.5.1.145
  L-cysteinyl-[prolipoprotein] + a 1,2-diacyl-sn-glycero-3-phospho-(1'-sn-glycerol) = an S-1,2-diacyl-sn-glyceryl-L-cysteinyl-[prolipoprotein] + sn-glycerol 1-phosphate + H(+) [RHEA:56712]
  Location: Cell inner membrane; Multi-pass membrane protein
  Function: Catalyzes the transfer of the diacylglyceryl group from phosphatidylglycerol to the sulfhydryl group of the N-terminal cysteine of a prolipoprotein, the first step in the formation of mature lipoproteins.
  Evidence for the pathway: by sequence model
